Organism: Homo sapiens
Cofactors: FAD
EC: 1.1.2.4

Reactions catalysed
D-Lactic acid + 2 Ferricytochrome c <=> Pyruvic acid + 2 Ferrocytochrome c + 2 Hydrogen Ion

Enzyme or complex: Probable D-lactate dehydrogenase, mitochondrial (LDHD, UniProt Q86WU2)